MNXR206064: reaction in the MetaNetX namespace

Reaction: 2-oxo-3-sulfanylpropanoate (MNXM1214) + Reduced thioredoxin (MNXM1564115) = hydrogen sulfide (MNXM1366460) + Oxidized thioredoxin (MNXM1564114) + pyruvate (MNXM23)
Not balanced or not checked.
Compounds:
- 2-oxo-3-sulfanylpropanoate (MNXM1214; chebi:57678), C3H3O3S, charge -1, SMILES O=C([O-])C(=O)CS
- Reduced thioredoxin (MNXM1564115; vmhM:trdrd), C10H14N4O4S2*4, charge 0, SMILES [*]N[C@@H](CS)C(=O)N[C@@H]([*])C(=O)N[C@@H]([*])C(=O)N[C@@H](CS)C([*])=O
- hydrogen sulfide (MNXM1366460; chebi:29919), HS, charge -1, SMILES [H][S-]
- Oxidized thioredoxin (MNXM1564114; vmhM:trdox), C6H8N2O2S2*4, charge 0, SMILES [*]N[C@@H](CSSC[C@H](N[*])C([*])=O)C([*])=O
- pyruvate (MNXM23; chebi:15361), C3H3O3, charge -1, SMILES CC(=O)C(=O)[O-]

The same reaction in each source database:
- VMH MCPST_H2S: Reduced thioredoxin + 3-mercaptopyruvate => Pyruvate + Hydrogen sulfide + Oxidized thioredoxin
